Pathway: diglucosyl-diacylglycerol biosynthesis
Organism: Staphylococcus carnosus (strain TM300)

Class: Glycolipid metabolism

Member: Processive diacylglycerol beta-glucosyltransferase, gene ugtP (Sca_0619), UniProt B9DQ98, EC 2.4.1.315
  a 1,2-diacyl-3-O-(beta-D-glucopyranosyl)-sn-glycerol + UDP-alpha-D-glucose = a 1,2-diacyl-3-O-(beta-D-Glc-(1->6)-beta-D-Glc)-sn-glycerol + UDP + H(+) [RHEA:39031]
  a 1,2-diacyl-sn-glycerol + UDP-alpha-D-glucose = a 1,2-diacyl-3-O-(beta-D-glucopyranosyl)-sn-glycerol + UDP + H(+) [RHEA:17285]
  Location: Cell membrane
  Evidence for the pathway: by sequence model
